# S-adenosylmethionine decarboxylase proenzyme (AMD1, UniProt P17707)

Organism: Homo sapiens
Cofactors: Pyruvoyl group
EC: 4.1.1.50
Copies in the complex: 4

## Reactions catalysed
S-Adenosylmethionine + Hydrogen Ion => S-Adenosylmethioninamine + Carbon dioxide
S-Adenosylmethionine => S-Adenosylmethioninamine + Carbon dioxide